Reaction: (25R)-3alpha,7alpha-dihydroxy-5beta-cholestan-26-oate + NADP(+) + H2O = (25R)-3alpha,7alpha-dihydroxy-5beta-cholestan-26-al + O2 + NADPH
Mass and charge balanced.
Compounds:
- (25R)-3alpha,7alpha-dihydroxy-5beta-cholestan-26-oate (MNXM1107209; chebi:58750), C27H45O4, charge -1, SMILES C[C@H](CCC[C@@H](C)[C@H]1CC[C@H]2[C@@H]3[C@H](O)C[C@@H]4C[C@H](O)CC[C@]4(C)[C@H]3CC[C@]12C)C(=O)[O-]
- NADP(+) (MNXM5; chebi:58349), C21H25N7O17P3, charge -3, SMILES NC(=O)C1=CC=C[N+]([C@@H]2O[C@H](COP(=O)([O-])OP(=O)([O-])OC[C@H]3O[C@@H](N4C=NC5=C4N=CN=C5N)[C@H](OP(=O)([O-])[O-])[C@@H]3O)[C@@H](O)[C@H]2O)=C1
- H2O (WATER; mnx:WATER), H2O, charge 0, SMILES [H]O[H]
- (25R)-3alpha,7alpha-dihydroxy-5beta-cholestan-26-al (MNXM1174; metacycM:CPD-10587), C27H46O3, charge 0, SMILES C[C@H](CCC[C@@H](C)C=O)[C@H]1CC[C@H]2[C@@H]3[C@H](O)C[C@@H]4C[C@H](O)CC[C@]4(C)[C@H]3CC[C@]12C
- O2 (MNXM735438; chebi:15379), O2, charge 0, SMILES O=O
- NADPH (MNXM738702; chebi:57783), C21H26N7O17P3, charge -4, SMILES NC(=O)C1=CN([C@@H]2O[C@H](COP(=O)([O-])OP(=O)([O-])OC[C@H]3O[C@@H](N4C=NC5=C4N=CN=C5N)[C@H](OP(=O)([O-])[O-])[C@@H]3O)[C@@H](O)[C@H]2O)C=CC1

The same reaction in each source database:
- ModelSEED: NADPH + O2 + 3alpha,7alpha-Dihydroxy-5beta-cholestan-26-al = H2O + NADP + 3alpha,7alpha-Dihydroxy-5beta-cholestanate
- VMH: O2 + Nicotinamide adenine dinucleotide phosphate - reduced + 3alpha,7alpha-dihydroxy-5beta-cholestan-26-al => Water + Nicotinamide adenine dinucleotide phosphate + 3alpha,7alpha-Dihydroxy-5beta-cholestanate

Names: 3alpha,7alpha-dihydroxy-5beta-cholestanate,NADPH:oxygen oxidoreductase (26-hydroxylating); 3alpha,7alpha-dihydroxy-5beta-cholestanate,NADPH:oxygen; 3alpha,7alpha-dihydroxy-5beta-cholestanate,NADPH:oxygenoxidoreductase (26-hydroxylating); R08760; rxn1021_g
EC numbers: 1.14.13.15 (Transferred entry: 1.14.15.15)
Source identifiers: ModelSEED rxn13953, ModelSEED rxn32735, VMH P45027A16m
MetaNetX MNXR191156
